# Kanosamine 6-phosphate <=> Aminofructose 6-phosphate
KEGG reaction R06589

## Equation
Kanosamine 6-phosphate <=> Aminofructose 6-phosphate

## Compounds
* Kanosamine 6-phosphate (C12213, C6H14NO8P)
* Aminofructose 6-phosphate (C12214, C6H14NO8P)

## Substrate-product pairs
* Kanosamine 6-phosphate / Aminofructose 6-phosphate (RC00376)

## Pathways
* Biosynthesis of ansamycins (map01051)
* Biosynthesis of secondary metabolites (map01110)

## Enzymes
* (EC 5.3.1.-)

## Orthologs
* L-rhamnose isomerase / sugar isomerase (rhaA, K01820)

## Comment
* phosphoglucose isomerase
